D-glycero-D-manno-heptose 7-phosphate biosynthesis in Haemophilus influenzae (strain PittGG)

Class: Carbohydrate biosynthesis

Sub-pathway: D-glycero-alpha-D-manno-heptose 7-phosphate and D-glycero-beta-D-manno-heptose 7-phosphate from sedoheptulose 7-phosphate
Step 1 of 1: Phosphoheptose isomerase, gene gmhA (CGSHiGG_09600), UniProt A5UIU8, EC 5.3.1.28
  2 D-sedoheptulose 7-phosphate = D-glycero-alpha-D-manno-heptose 7-phosphate + D-glycero-beta-D-manno-heptose 7-phosphate [RHEA:27489]
  Cofactors: Zn(2+)
  Location: Cytoplasm
  Function: Catalyzes the isomerization of sedoheptulose 7-phosphate in D-glycero-D-manno-heptose 7-phosphate.
  Evidence for the pathway: by sequence model
